Cyclic AMP-responsive element-binding protein 5 (gene CREB5, UniProt Q02930, HMDBP01865, locus 7p15.1); also called CRE-BPa, CREB-5, cAMP-responsive element-binding protein 5

Organism: Homo sapiens
Location: Nucleus (Probable)
General function: Involved in sequence-specific DNA binding transcription factor activity
Specific function: Binds to the cAMP response element and activates transcription
Domains: bZIP_1 (PF00170)

Associated metabolites:
Cyclic AMP

Gene Ontology:
Component: intracellular; cell part
Function: sequence-specific dna binding; sequence-specific dna binding transcription factor activity; protein dimerization activity; nucleic acid binding; dna binding; cation binding; metal ion binding; protein binding; zinc ion binding; binding; transition metal ion binding; ion binding
Process: regulation of transcription, dna-dependent; regulation of transcription; regulation of gene expression; regulation of macromolecule metabolic process; regulation of metabolic process; regulation of biological process; biological regulation

References:
PMID 14702039, PMID 15489334, PMID 12853948, PMID 8440710, PMID 8378084